Pathway figure: Transfer RNA-Derived Small RNAs: Another Layer of Gene Regulation and Novel Targets for Disease Therapeutics
Paper: Transfer RNA-Derived Small RNAs: Another Layer of Gene Regulation and Novel Targets for Disease Therapeutics. Hak Kyun Kim, et al. Mol Ther. 2020 Nov 4;28(11):2340-2357. PMC7647673, F1
Possible Homo sapiens genes, matched automatically to the figure's text: RNASET2, ELAC2, MT-TA

Caption: The Classification and Biogenesis of tsRNAThere are more than 6 types of tsRNAs. Each type of tsRNA is processed from mature tRNA or pre-tRNA and has a distinct biogenesis pathway generated by different ribonucleases. All of the involved processing enzymes are indicated; the major processing enzyme is shown in blue. tRNA halves are primarily processed by angiogenin. The major processing enzyme for the tsRNAs derived from mature tRNAs is not well known.
